HMGA1P7 (Homo sapiens): relations recorded in Comparative Toxicogenomics Database

HMGA1P7 is affected by 17beta-estradiol [PMID 31614463].